Starch and sucrose metabolism in Geobacillus icigianus
Subsystem of Kulyashov2020 - Genome-Scale Metabolic Model for Geobacillus icigianus (BioModels BIOMD0000001091), a genome-scale metabolic model of Geobacillus icigianus. It holds 10 reactions and 21 genes.
The model assigns no subsystems; reactions are grouped by the KEGG pathway of their KEGG reaction, so a group may be only a fragment of its pathway.

reaction | equation | compartment | EC | gene rule | PMID
YGR287C: maltose glucohydrolase | H2O + Maltose -> 2 D-Glucose | cytosol | 3.2.1.20 | KFX35351.1 or EP10_04320 | -
TRE6PH: alpha,alpha-Trehalose-6-phosphate phosphoglucohydrolase | H2O + Trehalose 6-phosphate <-> D-glucose-6-phosphate + D-Glucose | cytosol | 3.2.1.122, 3.2.1.93 | EP10_08195 and KFX33701.1 | -
PGM1_2: alpha-D-Glucose 1-phosphate 1,6-phosphomutase | Glucose-1-phosphate <-> D-glucose-6-phosphate | cytosol | 5.4.2.2, 5.4.2.5 | KFX35363.1 and EP10_01870 | -
MTI: Maltose alpha-D-glucosylmutase | Maltose <-> TRHL | cytosol | 5.4.99.16 | KFX30979.1 and KFX31826.1 and EP10_13785 and KFX30978.1 | -
R06092: cellobiose glucohydrolase | CELB + H2O -> 2 beta-D-Glucose | cytosol | 3.2.1.21 | EP10_18475 | -
YHL012W: UTP:alpha-D-glucose-1-phosphate uridylyltransferase | Glucose-1-phosphate + UTP <-> PPi + UDP-glucose | cytosol | 2.7.7.9 | EP10_02970 and EP10_02200 and KFX35772.1 and KFX36062.1 | -
UDPGDi: UDP-glucose:NAD+ 6-oxidoreductase | H2O + 2 NAD + UDP-glucose <-> 3 H+ + 2 NADH + UDPglucuronate | cytosol | 1.1.1.22 | KFX36045.1 and EP10_02105 and KFX32629.1 | -
GLCURE: UDP-glucuronate 4-epimerase | UDPglucuronate <-> UDPgalacturonate | cytosol | 5.1.3.6 | EP10_18550 | -
R01660: 3-phospho-D-glyceroyl-phosphate:alpha-D-glucose-1-phosphate 6-phosphotransferase | 1,3-Bisphospho-D-glycerate + Glucose-1-phosphate + H+ <-> 3-Phosphoglycerate + alpha-D-glucose-1,6-biphosphate | cytosol | 2.7.1.106 | KFX34225.1 and EP10_07305 | -
BG_CELLB: cellobiose glucohydrolase | CELB + H2O -> 2 D-Glucose | cytosol | 3.2.1.21, 3.2.1.74 | EP10_18475 | -

Genes: KFX35351.1, EP10_04320, KFX36045.1, EP10_02105, KFX32629.1, KFX30979.1, KFX31826.1, EP10_13785, KFX30978.1, EP10_18475, EP10_02970, EP10_02200, KFX35772.1, KFX36062.1, EP10_18550, KFX34225.1, EP10_07305, EP10_08195, KFX33701.1, KFX35363.1, EP10_01870